EC 2.4.1.229: [Skp1-protein]-hydroxyproline N-acetylglucosaminyltransferase

Reaction catalysed:
- trans-4-hydroxy-L-prolyl-[Skp1 protein] + UDP-N-acetyl-alpha-D-glucosamine = O-(N-acetyl-alpha-D-glucosaminyl)-trans-4-hydroxy-L-prolyl-[Skp1 protein] + UDP + H(+)
Other names: Skp1-HyPro GlcNAc-transferase; UDP-N-acetylglucosamine (GlcNAc):hydroxyproline polypeptide GlcNAc-transferase
Comments:
- Skp1 is a cytoplasmic and nuclear protein required for the ubiquitination of cell cycle regulatory proteins and transcriptional factors.
- In Dictyostelium Skp1 is modified by the linear pentasaccharide Galalpha1-6Galalpha1-L-Fucalpha1-2Galbeta1-3GlcNAc, which is attached to a hydroxyproline residue at position 143.
- This enzyme catalyzes the first step in the building up of the pentasaccharide by attaching an N-acetylglucosaminyl group to the hydroxyproline residue.
Class: Transferases (EC 2.-.-.-) > Glycosyltransferases (EC 2.4.-.-) > Hexosyltransferases (EC 2.4.1.-)
Rhea reactions: trans-4-hydroxy-L-prolyl-[Skp1 protein] + UDP-N-acetyl-alpha-D-glucosamine = O-(N-acetyl-alpha-D-glucosaminyl)-trans-4-hydroxy-L-prolyl-[Skp1 protein] + UDP + H(+) (RHEA:17841)
Cofactors recorded on its proteins: Mg(2+) (1)
Pathways recorded on its proteins:
- Protein modification; protein glycosylation (1)

Swiss-Prot proteins (1 in 1 organisms):
- Dictyostelium discoideum (Social amoeba): gnt1 (Q8T1C6)
